Organism: Cereibacter sphaeroides (strain ATCC 17025 / ATH 2.4.3) (Rhodobacter sphaeroides)

Member: tRNA-cytidine(32) 2-sulfurtransferase, gene ttcA (Rsph17025_2871), UniProt A4WWJ3, EC 2.8.1.-
  cytidine(32) in tRNA + S-sulfanyl-L-cysteinyl-[cysteine desulfurase] + AH2 + ATP => 2-thiocytidine(32) in tRNA + L-cysteinyl-[cysteine desulfurase] + A + AMP + diphosphate + H(+) [RHEA:57048]
  Cofactors: Mg(2+), [4Fe-4S] cluster
  Location: Cytoplasm
  Function: Catalyzes the ATP-dependent 2-thiolation of cytidine in position 32 of tRNA, to form 2-thiocytidine (s(2)C32). The sulfur atoms are provided by the cysteine/cysteine desulfurase (IscS) system.
  Evidence for the pathway: by sequence model

Pathway: tRNA modification in Cereibacter sphaeroides (strain ATCC 17025 / ATH 2.4.3) (Rhodobacter sphaeroides).
